Relations of Homo sapiens ADRB2 in Comparative Toxicogenomics Database, through Pathway Commons
Gene-to-gene relations here were derived automatically, often by joining two papers through a shared chemical. They need not mean that one gene acts on the other.

ADRB2 catalyses a step that precedes the step catalysed by ABCC4 [PMID 17369603, 22155354, 27659809]; APP [PMID 17369603, 28721267]; CGA [PMID 10516654, 10952688, 11562432, 12920204, 14730417, 16036225 and 10 more]; CGB3 [PMID 10516654, 10952688, 11562432, 12920204, 14730417, 16036225 and 7 more]; CGB5 [PMID 10516654, 10952688, 11562432, 12920204, 14730417, 16036225 and 7 more]; CGB8 [PMID 10516654, 10952688, 11562432, 12920204, 14730417, 16036225 and 7 more]; CYP4A11 [PMID 17369603, 23747687]; EGFR [PMID 16213893, 17369603]; F2 [PMID 17369603, 26385185]; IL1B [PMID 11882577, 12681956, 15180920, 17369603, 17605605, 21878375 and 2 more]; IL4 [PMID 17369603, 19767084, 23688403]; KCNH2 [PMID 8102213, 17292646, 34058295]; LHB [PMID 10516654, 10952688, 11562432, 12920204, 14730417, 16036225 and 7 more]; PLA2G4A [PMID 17369603, 20850495]; PTGS2 [PMID 17369603, 18187276, 20850495, 21913898]; SLC9A7 [PMID 8102213, 11279194, 17292646]; TNF [PMID 16784723, 17192516, 17369603, 18549505, 21334316, 32613688].
ADRB2 changes the state of AKT1 [PMID 30986742]; ARRB2 [PMID 10516654, 10952688, 11562432, 12920204, 14730417, 16036225 and 7 more]; ATF1 [PMID 12164941, 17369603]; ATF3 [PMID 17369603, 30409902]; BAX [PMID 17369603]; CARM1 [PMID 10516654, 10952688, 11562432, 12920204, 14730417, 16036225 and 7 more]; CASP1 [PMID 8102213, 17292646, 26901245]; CASP3 [PMID 17369603, 25094029]; CASP9 [PMID 17369603, 25094029]; CCL2 [PMID 17369603, 21913898]; CCL3 [PMID 17369603, 21913898]; CCL4 [PMID 17369603, 21913898]; CREB1 [PMID 12164941, 17369603]; CXCL10 [PMID 17369603, 21913898]; CXCL8 [PMID 17369603, 17709599, 18832182, 21533553, 23526216, 24904980]; CYP19A1 [PMID 17369603, 19001523, 20351196, 30409902]; DDIT3 [PMID 17369603, 17709599]; DISC1 [PMID 10516654, 10952688, 11562432, 12920204, 14730417, 16036225 and 7 more]; EP300 [PMID 17369603, 30409902]; ESR1 [PMID 10516654, 10952688, 11562432, 12920204, 14730417, 16036225 and 7 more]; ESRRA [PMID 17369603, 20351196]; GAST [PMID 9277405]; GLP1R [PMID 10516654, 10952688, 11562432, 12920204, 14730417, 16036225 and 7 more]; GRK2 [PMID 10516654, 10952688, 11562432, 12920204, 14730417, 16036225 and 7 more]; HIF1A [PMID 17369603, 30409902].
ADRB2 changes the state of HPGD [PMID 17369603, 25526675]; HRH2 [PMID 10516654, 10952688, 11562432, 12920204, 14730417, 16036225 and 6 more]; IL12A [PMID 11369638, 17369603]; IL12B [PMID 11369638, 17369603]; IL13 [PMID 15788148, 17369603]; IL1B [PMID 8102213, 17292646, 26901245]; IL4 [PMID 15788148, 17369603]; IL5 [PMID 15788148, 17369603]; IL6 [PMID 15379866, 17369603, 20388727, 21533553, 21803157]; INHBA [PMID 10516654, 10952688, 11562432, 12920204, 14730417, 16036225 and 7 more]; JUN [PMID 11675405]; KCNH2 [PMID 8102213, 17292646, 19139152, 24200993]; MAPK1 [PMID 16980553, 17003101, 17925438]; MAPK3 [PMID 16980553, 17003101, 17925438]; MMP9 [PMID 17369603, 19880272]; NR2F2 [PMID 17369603, 19001523]; NR5A1 [PMID 17369603, 19001523]; PARP1 [PMID 17369603, 19289254]; PDE4B [PMID 10516654, 10952688, 11562432, 12920204, 14730417, 16036225 and 7 more]; PRL [PMID 10516654, 10952688, 11562432, 12920204, 14730417, 16036225 and 7 more]; PTGDR [PMID 9579725, 17369603, 27636113]; PTGER1 [PMID 17369603, 20335389]; PTGER2 [PMID 17369603, 27636113, 30102254]; PTGER3 [PMID 17242161, 17369603, 30102254]; PTGS2 [PMID 12164941, 17369603].
ADRB2 changes the state of PTK2 [PMID 10516654, 10952688, 11562432, 12826277, 12837940, 12920204 and 10 more]; RAP1B [PMID 10516654, 10952688, 11562432, 12920204, 14730417, 16036225 and 7 more]; SIRT1 [PMID 17369603, 30409902]; SST [PMID 8102213, 16601281, 17292646]; STAR [PMID 17369603, 19001523]; TFF1 [PMID 10516654, 10952688, 11562432, 12920204, 14730417, 16036225 and 7 more]; TNF [PMID 15379866, 17369603, 20388727, 21803157, 21913898, 25866079]; TP53 [PMID 17369603, 18446786]; VEGFA [PMID 17369603, 18832182]; WT1 [PMID 17369603, 19001523].
ADRB2 controls consumption of lipid [PMID 11429395, 15798957].
ADRB2 controls expression of ATG5 [PMID 11675405]; BAX [PMID 30986742]; BCL2 [PMID 30986742]; CFTR [PMID 11675405, 12621035]; CXCL8 [PMID 9258252, 11675405]; GNAS [PMID 10455254]; GRK2 [PMID 10455254]; PTGS2 [PMID 17003101, 17369603]; TNF [PMID 11675405]; TP53 [PMID 30986742].
ADRB2 controls production of 3',5'-cyclic AMP [PMID 10516654, 10952688, 11562432, 12920204, 14730417, 16036225 and 6 more]; potassium atom [PMID 8102213, 17292646]; prostaglandin E2 [PMID 17369603].
ADRB2 has its expression controlled by AHR; EDN1 [PMID 22483689]; NOG [PMID 27188386]; TGFB1 [PMID 30165855].
ADRB2 has its state changed by ATOX1 [PMID 16567806, 32278528]; ATP7A [PMID 11350187, 14985339, 15467011, 15923132, 16567806, 21336677 and 5 more]; ATP7B [PMID 16549536, 16567806, 24368744, 24522273, 32278528]; CA1 [PMID 11752207, 16567806, 23720494]; CALY [PMID 12920204, 14730417, 30753204]; CHRNA7 [PMID 12920204, 14730417, 17498763]; CLDN3 [PMID 16567806, 23053666]; CLDN4 [PMID 16567806, 23053666]; CXCL8 [PMID 22167199, 28238931]; CYP2D6 [PMID 1848636, 10353628, 14730417, 15541258]; EGF [PMID 1502195, 11752207, 16567806]; F2 [PMID 2125206, 11752207]; GRK2 [PMID 2871555, 7781920, 8120045, 8514797, 8662852, 8672451 and 26 more]; GRK5 [PMID 2871555, 7781920, 8120045, 8514797, 8662852, 8672451 and 26 more]; HSPA1A [PMID 22167199, 31730894]; HSPA1B [PMID 11752207, 16513158, 16567806]; IFNA1 [PMID 11752207, 16005709, 16567806]; IFNA13 [PMID 11752207, 16005709, 16567806]; IFNG [PMID 11752207, 16567806, 19306086]; IL1A [PMID 1502195, 9278552, 11752207, 16567806]; IL1B [PMID 1502195, 11752207, 16567806]; IL6 [PMID 11752207, 16513158, 16567806, 20471814, 21333594]; LEP [PMID 10965932, 11752207, 16567806]; MCOLN1 [PMID 11752207, 16567806, 20864526]; MIR182 [PMID 11752207, 16567806, 22045813].
ADRB2 has its state changed by MIR183 [PMID 11752207, 16567806, 22045813]; MIR96 [PMID 11752207, 16567806, 22045813]; MTHFR [PMID 16567806, 24583748]; NBDY [PMID 11752207, 16567806, 23720494]; NGB [PMID 11752207, 16567806, 19154338]; NPPB [PMID 10344530, 14730417, 16333235, 20339970, 24929186]; PPCDC [PMID 11752207, 16567806, 23720494]; PSEN1 [PMID 11752207, 16567806, 21239495]; SCO1 [PMID 16567806, 21563821]; SCO2 [PMID 16567806, 21563821, 23345593]; SELENBP1 [PMID 16567806, 23720494]; SLC11A2 [PMID 11752207, 16567806, 19306086]; SLC22A3 [PMID 10516654, 12621035, 12920204, 14730417, 16474418, 16908771 and 4 more]; SLC22A8 [PMID 21244849, 24929186]; SLC29A4 [PMID 12920204, 14730417, 20858707]; SLC30A1 [PMID 11752207, 16567806, 18615482]; SLC30A2 [PMID 11752207, 16567806, 17065149, 17126599, 17349999, 19494234 and 1 more]; SLC30A3 [PMID 11752207, 16567806, 17349999]; SLC30A5 [PMID 11752207, 16567806, 17234632]; SLC30A8 [PMID 11752207, 16567806, 16984975]; SLC31A1 [PMID 16567806, 25594011, 32278528]; SLC31A2 [PMID 16567806, 24522273]; SLC39A1 [PMID 11301334, 11752207, 12888280, 14525987, 15322118, 16567806 and 2 more]; SLC39A4 [PMID 11752207, 12801924, 14709598, 15322118, 16567806, 17126599 and 1 more]; SLC39A6 [PMID 11752207, 12839489, 16567806, 17126599, 18272141].
ADRB2 has its state changed by SLC39A8 [PMID 11752207, 16567806, 18390834]; SMIM1 [PMID 16567806, 23720494]; SMOX [PMID 20885010, 23707493]; TNF [PMID 7532385, 11752207, 16513158, 16567806, 19306086]; TRPM7 [PMID 11752207, 16567806, 30770447]; TRPV5 [PMID 11752207, 16567806, 23968883]; TRPV6 [PMID 11752207, 16567806, 21146870]; VDR [PMID 10344530, 14730417, 24929186, 27450565].
ADRB2 is affected by (-)-epigallocatechin 3-gallate [PMID 22079256]; (R)-adrenaline [PMID 1389726, 11164953, 14722251, 14730417, 34601065]; (R)-noradrenaline [PMID 14730417]; (S)-timolol (anhydrous); 1-(propan-2-ylamino)-3-(2-prop-2-enoxyphenoxy)-2-propanol; 15-acetyldeoxynivalenol [PMID 23792671]; 17beta-estradiol [PMID 30165855]; 17beta-hydroxy-5alpha-androstan-3-one [PMID 29581250]; 1H-imidazole [PMID 17196553]; 2,3,7,8-tetrachlorodibenzodioxine [PMID 19770486, 28011154]; 2-(tert-butylamino)-1-(2-chlorophenyl)ethanol; 2-palmitoylglycerol [PMID 37199045]; 3,3',5-triiodo-L-thyronine [PMID 18454446]; 3-isobutyl-1-methyl-7H-xanthine [PMID 19419905, 24705868]; 5-aza-2'-deoxycytidine [PMID 17194187]; 5-azacytidine [PMID 30986742]; BKM120 [PMID 36139627]; CGP 12177 [PMID 14730417]; CGP 52608 [PMID 28238834]; Copper; FR900359 [PMID 37730182]; ICI 118551 [PMID 9260993, 10344530, 11815381, 12920204, 14730417, 16036225 and 5 more]; Immepip [PMID 17196553]; Lactic Acid [PMID 30851411]; Licochalcone B [PMID 33647349].
ADRB2 is affected by Metaproterenol [PMID 16980553, 24705868, 34601065]; N,N-diethyl-m-toluamide [PMID 27091632]; Nadolol; Nicotine [PMID 17369603]; Octopamine [PMID 10344530]; Pirbuterol [PMID 34601065]; S-(1,2-dichlorovinyl)-L-cysteine [PMID 35811015]; Salmeterol xinafoate [PMID 14722251, 14730417, 16980553, 34601065]; Zilpaterol [PMID 34601065]; Zinc deficiency [PMID 11752207]; acebutolol; actinomycin D [PMID 22483689, 24705868]; aflatoxin B1 [PMID 19770486, 20106945, 21641981, 27153756]; albuterol [PMID 14722251, 14730417, 16980553, 19363516, 20840543, 34601065]; aldehyde [PMID 25014914]; all-trans-retinoic acid [PMID 23724009, 23830798, 33167477]; alprenolol [PMID 14730417]; amiodarone [PMID 1653643]; aristolochic acid A [PMID 33212167]; arsenite(3-) [PMID 23974009]; asbestos [PMID 22398240]; atenolol [PMID 6093157, 12920204, 14730417]; bambuterol [PMID 34601065]; beclomethasone [PMID 9032216, 15679717]; befunolol.
ADRB2 is affected by benzo[a]pyrene [PMID 27901495]; benzo[a]pyrene diol epoxide I [PMID 20382639]; betaxolol; bexarotene [PMID 17178900]; bicalutamide [PMID 18454446]; bisoprolol [PMID 14730417]; bitolterol [PMID 34601065]; bosentan [PMID 22483689]; butanal [PMID 26079696]; cadmium dichloride [PMID 26472689]; calcitriol [PMID 16002434]; carteolol; carvedilol [PMID 2462161, 2570461, 2825170, 3025863, 12106601, 12535855 and 4 more]; cisplatin [PMID 27392435, 33545341]; clenbuterol [PMID 34601065]; clobenpropit [PMID 17196553]; clorgyline [PMID 19691856]; clorprenaline [PMID 34601065]; clothianidin [PMID 31626844]; cobalt atom [PMID 11752207]; colforsin daropate hydrochloride [PMID 14722251, 19419905, 24705868]; crocidolite asbestos [PMID 18687144, 25351596]; crotonaldehyde [PMID 20471460]; cyanopindolol(1+); cycloheximide [PMID 22483689, 24705868].
ADRB2 is affected by cyclosporin A [PMID 19770486, 20106945, 22147139, 27989131]; dexamethasone [PMID 9032216, 9074950]; dioxygen [PMID 27103661]; dorsomorphin [PMID 27188386]; fenoterol [PMID 14722251, 14730417, 34601065]; fipronil [PMID 27091632]; fonofos [PMID 22847954]; formoterol fumarate [PMID 14722251, 14730417, 16980553, 24705868, 34601065]; hexane [PMID 30503853]; histamine [PMID 17196553]; imipramine [PMID 10618463]; indacaterol [PMID 34601065]; iodocyanopindolol; isoprenaline [PMID 9875846, 11164953, 14730417, 16980553, 17925438, 18820136 and 6 more]; ketotifen [PMID 10226872]; labetalol [PMID 2567112]; lipopolysaccharide [PMID 35811015]; methotrexate [PMID 24449571]; methylisothiazolinone [PMID 31629900]; metoprolol [PMID 14730417]; miquelianin [PMID 24929186]; olodaterol [PMID 22483689, 24705868]; parathion [PMID 22847954]; pentanal [PMID 26079696]; phorbol 13-acetate 12-myristate [PMID 14722251].
ADRB2 is affected by pindolol [PMID 2175014, 14730417]; poly(ethylene glycol) [PMID 24888373]; potassium chromate [PMID 22079256]; practolol; propafenone; propanal [PMID 26079696]; propranolol [PMID 10952688, 12920204, 14730417, 15603589, 17718540, 17925438 and 1 more]; prostaglandin E1 [PMID 14722251]; putrescine; ractopamine [PMID 34601065]; reproterol [PMID 34601065]; silicon dioxide [PMID 23221170, 25351596, 25895662]; sodium dodecyl sulfate [PMID 31734321]; sotalol; sotorasib [PMID 36139627]; spermidine; spermine; sunitinib [PMID 31533062]; terbufos [PMID 22847954]; terbutaline [PMID 1115162, 1280742, 11164953, 14722251, 14730417, 16980553 and 2 more]; trametinib [PMID 36139627]; tributylstannane [PMID 28011154]; trichostatin A [PMID 24935251, 28542535]; triclosan [PMID 30510588]; valproic acid [PMID 23179753, 24935251, 25979313, 26272509, 27188386, 28001369 and 1 more].
ADRB2 is affected by vilanterol [PMID 34601065]; vorinostat [PMID 18769122].
ADRB2 is in a complex with ADRB1; ARRB2; RORA.